# thyroid receptor-interacting protein 11
KEGG ortholog K23368
Symbol: TRIP11

[Diseases]
- Achondrogenesis type IA (H00678)
- Odontochondrodysplasia (H02349)

[Functional classification]
- KEGG Orthology (KO) > Brite Hierarchies > Protein families: genetic information processing > Membrane trafficking
- Membrane trafficking > Endoplasmic reticulum (ER) - Golgi transport > Forward pathways > Rab associated proteins
- Membrane trafficking > Endoplasmic reticulum (ER) - Golgi transport > Retrieval pathways > Rab associated proteins

[Genes in model organisms]
- Homo sapiens (human): TRIP11
- Mus musculus (house mouse): Trip11
- Drosophila melanogaster (fruit fly): Gmap
- Rattus norvegicus (rat): Trip11
- Danio rerio (zebrafish): trip11

[References]
- Infante C et al. GMAP-210, A cis-Golgi network-associated protein, is a minus end microtubule-binding protein. J Cell Biol 145:83-98 (1999) doi:10.1083/jcb.145.1.83
